Pathway figure: Lipid remodeling pathways in mammals, yeast and T
Paper: The Sphingolipid Biosynthetic Pathway Is a Potential Target for Chemotherapy against Chagas Disease. Carolina Macedo Koeller, et al. Enzyme Res. 2011;2011:648159. PMC3092604, F2
Possible Homo sapiens genes, matched automatically to the figure's text: PGAP2, PGAP3, BST1, PER1, CWH43
Possible Mus musculus genes, matched automatically to the figure's text: Pgap2, Pgap3, Bst1, Per1, Cwh43, oh

Caption: Lipid remodeling pathways in mammals, yeast and T. cruzi. “R” represents the entire glycan structure of each GPI anchor precursor linked to a protein. Although this assumption has been validated in mammals (top panel) and yeast (middle panel), no such experimental data are available for T. cruzi (bottom panel). Each step (in parentheses) has corresponding entries in .
